Category: Monovalent cation:proton antiporter 1 (CPA1) transporter (TC 2.A.36)
Organism: Homo sapiens
Source: UniProt family, family

Members (14):
- SLC9A1, SLC9A2, SLC9A3, SLC9A4, SLC9A5, SLC9A6, SLC9A7, SLC9A8, SLC9A9, SLC9B1, SLC9B1P1, SLC9B2, SLC9C1, SLC9C2